Organism: Homo sapiens
Source: DIANA-TarBase

Experimentally supported targets (12):
ZBTB34, PPP1R37, SH3PXD2A, CPNE5, SPEG, PDCD4, ITPRID2, POU2AF1, CELF1, GYS1, RAF1, IRF1

microRNA: hsa-miR-4437
